MNXR162325: Transport (ATP-Dependent) into Extracellular Space

Reaction: H(+) [side 1] + 2,6,10,14-tetramethylpentadecanoate [side 2] + ADP [side 1] + phosphate [side 1] = 2,6,10,14-tetramethylpentadecanoate [side 1] + ATP [side 1] + H2O [side 1]
Mass and charge balanced. Transport between compartments.
Compounds:
- H(+) (MNXM1; mnx:PROTON), H, charge 1, SMILES [H+]
- 2,6,10,14-tetramethylpentadecanoate (MNXM3342; chebi:77268), C19H37O2, charge -1, SMILES CC(C)CCCC(C)CCCC(C)CCCC(C)C(=O)[O-]
- ADP (MNXM40333; chebi:456216), C10H12N5O10P2, charge -3, SMILES NC1=NC=NC2=C1N=CN2[C@@H]1O[C@H](COP(=O)([O-])OP(=O)([O-])[O-])[C@@H](O)[C@H]1O
- phosphate (MNXM9; chebi:43474), HO4P, charge -2, SMILES [H]OP(=O)([O-])[O-]
- ATP (MNXM3; chebi:30616), C10H12N5O13P3, charge -4, SMILES NC1=NC=NC2=C1N=CN2[C@@H]1O[C@H](COP(=O)([O-])OP(=O)([O-])OP(=O)([O-])[O-])[C@@H](O)[C@H]1O
- H2O (WATER; mnx:WATER), H2O, charge 0, SMILES [H]O[H]

The same reaction in each source database:
- BiGG PRISTte (Transport (ATP-Dependent) into Extracellular Space): ADP C10H12N5O10P2 [cytosol] + H+ [cytosol] + Phosphate [cytosol] + Pristanic acid [extracellular] = ATP C10H12N5O13P3 [cytosol] + H2O H2O [cytosol] + Pristanic acid [cytosol]
- VMH PRISTte: Water [cytosol] + ATP [cytosol] + pristanic acid [cytosol] => h [cytosol] + ADP [cytosol] + hydrogenphosphate [cytosol] + pristanic acid [extracellular]
